CASP4: innate immunity interactions
Curated in InnateDB. Organism: Homo sapiens.

Cleavage reaction involving CASP4 and Casp2 (protein cleavage; CASP4 as enzyme, Casp2 as enzyme target). protease assay, PMID 9078393
Cleavage reaction involving CASP4 and IL18 (cleavage; CASP4 as enzyme, IL18 as enzyme target). protease assay, PMID 9121587
Cleavage reaction involving CASP4 and IL18 (protein cleavage; CASP4 as enzyme, IL18 as enzyme target). protease assay, neuroblast, neuroblastoma cell line, PMID 15326478
Cleavage reaction involving IL37 and CASP4 (protein cleavage; CASP4 as enzyme, IL37 as enzyme target). protease assay, PMID 12096920
NOD2 physically interacts with CASP4 (physical interaction). anti tag coimmunoprecipitation, kidney cell line, PMID 18511561